MNXR205592: reaction in the MetaNetX namespace

Reaction: 1-phosphatidyl-1D-myo-inositol 3,4-bisphosphate(5-) (MNXM1564050) + H2O (WATER) = 1-phosphatidyl-1D-myo-inositol 4-phosphate(3-) (MNXM1564052) + phosphate (MNXM9)
Mass and charge balanced.
Compounds:
- 1-phosphatidyl-1D-myo-inositol 3,4-bisphosphate(5-) (MNXM1564050; vmhM:pail34p_hs), C11H14O19P3*2, charge -5, SMILES [*]C(=O)OC[C@H](COP(=O)([O-])O[C@H]1[C@H](O)[C@@H](O)[C@H](OP(=O)([O-])[O-])[C@@H](OP(=O)([O-])[O-])[C@H]1O)OC([*])=O
- H2O (WATER; mnx:WATER), H2O, charge 0, SMILES [H]O[H]
- 1-phosphatidyl-1D-myo-inositol 4-phosphate(3-) (MNXM1564052; vmhM:pail4p_hs), C11H15O16P2*2, charge -3, SMILES [*]C(=O)OC[C@H](COP(=O)([O-])O[C@H]1[C@H](O)[C@@H](O)[C@H](OP(=O)([O-])[O-])[C@@H](O)[C@H]1O)OC([*])=O
- phosphate (MNXM9; chebi:43474), HO4P, charge -2, SMILES [H]OP(=O)([O-])[O-]

The same reaction in each source database:
- VMH HMR_6550: Water + 1-phosphatidyl-1D-myo-inositol 3,4-bisphosphate(5-) => hydrogenphosphate + 1-phosphatidyl-1D-myo-inositol 4-phosphate(3-)
- VMH PI34P3Pn: Water + 1-phosphatidyl-1D-myo-inositol 3,4-bisphosphate(5-) => 1-phosphatidyl-1D-myo-inositol 4-phosphate(3-) + hydrogenphosphate
